Reaction: alliin + H2O2 = O2 + S-allylcysteine + H2O
Mass and charge balanced.

The same reaction in each source database:
- ModelSEED: H2O + O2 + S-Allyl-L-cysteine = H2O2 + Alliin

Names: RXN-8905.c
EC numbers: 1.1.3.-; 1.8.3.-
Source identifiers: ModelSEED rxn25223
MetaNetX MNXR191745
